Brain Kynurenine Pathway Metabolite Levels May Reflect Extent of Neuroinflammation in ALS, FTD and Early Onset AD
Brain Kynurenine Pathway Metabolite Levels May Reflect Extent of Neuroinflammation in ALS, FTD and Early Onset AD. Annelies Heylen, et al. Pharmaceuticals (Basel). 2023 Apr;16(4):615. PMC10143579, F1

Schematic overview of the kynurenine metabolic pathway. The kynurenine metabolic pathway starts with the ingestion of TRP through diet. Via the uptake by large neutral amino acid transporters, TRP crosses the blood–brain barrier []. From here on, TRP is either used for protein synthesis, in the minor serotonergic metabolic pathway or for the formation of kynurenine and its metabolites. KYN can either be catalyzed to ANA, KYNA or 3-HK. In turn, 3-HK is then either catalyzed into XA or to 3-hydroxyanthranilic acid (3-HANA) and ACMS, an intermediate product which then results in spontaneous conversion to QUIN or metabolization to PA. Eventually, QUIN is metabolized to NA or NAD+. The kynurenine pathway leads to the formation of three neuroactive compounds: the neuroprotective KYNA (NMDA receptor antagonist) in astrocytes and the formation of neurotoxic compounds 3-HK, 3-HANA (both generate ROS) and QUIN (NMDA receptor agonist and generates ROS) in microglia [,]. Abbreviations: TRP = tryptophan, KYN = kynurenine, ANA = anthranilic acid, KYNA = kynurenic acid, 3-HK = 3-hydrokynurenine, XA = xanthurenic acid, 3-HANA = 3-hydroxyanthranilic acid, ACMS = 2-amino-3-carboxymuconate 6-semialdehyde, QUIN = quinolinic acid, PA = picolinic acid, NA = nicotinic acid, NAD+ = nicotinamide-adenine-dinucleotide, IDO = indoleamine 2,3-dioxygenase, TDO = tryptophan 2,3-dioxygenase, KYNU = kynureninase, KAT = kynurenine aminotransferase, KMO = kynurenine 3-monooxygenase, 3-HAO = 3-hydroxyanthranillic acid dioxygenase, ACMSD = 2-amino-3-carboxymuconate 6-semialdehyde decarboxylase, QPRT = quinolinate phosporibosyltransferase, NMNAT = nicotinamide mononucleotide adenylyl transferase, NMDA = N-methyl-D-aspartate, ROS = reactive oxygen species. Image created with BioRender and adapted from Schwieler et al. [].

Candidate Homo sapiens genes, from OCR of the figure and alias matching: QPRT, KMO, KYNU, ACMSD
